Sonic Hedgehog in SCLC
Sonic Hedgehog in SCLC. Mikko O. Laukkanen, et al. Aging (Albany NY). 2015 Sep;7(9):605-606. PMC4600616, F1

To characterize Hh function in SCLC and to evaluate the therapeutic potential of Hh inhibitors in this cancer, we have investigated the possibility of a direct interaction between Hh and BN/GRPR signaling pathways. According to our initial observations, Cyclopamine, an inhibitor of Smo, attenuated BN induced cell proliferation. In support of these data, RNA interference for Sonic Hedgehog (Shh), upstream activator of Smo, reduced BN stimulated growth, matrigel spreading and soft agar colony formation []. Surprisingly, when testing the activation of Gli transcription factor upon BN stimulation, we revealed the existence of a direct crosstalk between the two pathways. In order to dissect the signaling molecular events mediating this interaction, we discovered that BN, through its G protein coupled receptor (GRPR) linked to Gαq/Gα12/13 large G proteins, and their downstream target, the Rho small GTPase, was able to stimulate NFkB-mediated transcription of Shh, thus initiating an autocrine signaling loop that links BN/GRPR pathway to production of Shh ligand, and the autocrine Hh signaling activation (Figure , left panel) [].

Automatic matches of the figure's words to Homo sapiens gene names (unchecked): SMO, SHH, GRP, GRPR, RHO
